A KEGG ortholog group

## Pathways
  Cationic antimicrobial peptide (CAMP) resistance (map01503)

## Functional classification
  KEGG Orthology (KO) > Brite Hierarchies > Protein families: metabolism > Peptidases and inhibitors
  Enzymes > 3. Hydrolases > 3.4  Acting on peptide bonds (peptidases) > 3.4.24  Metalloendopeptidases > 3.4.24.40  this ortholog
  Peptidases and inhibitors > Metallo peptidases > Family M10

Name of this ortholog: serralysin
KEGG ortholog K01406
Symbol: prtC
EC: 3.4.24.40

## Genes in model organisms
  Pseudomonas aeruginosa PAO1: aprA

## Cross-references
  COG: COG2931

## References
  Morihara K et al. On the specificity of Pseudomonas aeruginosa alkaline proteinase with synthetic peptides. Biochim Biophys Acta 309:414-29 (1973) PMID:4199986
  Dahler GS et al. Cloning of genes encoding extracellular metalloproteases from Erwinia chrysanthemi EC16. J Bacteriol 172:5803-15 (1990) PMID:2211513
